ENA5 (SGD:S000002445)
Organism: Saccharomyces cerevisiae S288C
Type: Gene Ontology causal activity model

Annotated activities:
- ENA5 has P-type sodium transporter activity [sequence similarity: PMID 7664728]
- ENA5 acts in transmembrane transport [sequence similarity: PMID 7664728]
- ENA5 acts in sodium ion transport [sequence similarity: PMID 7664728]
Other statements:
- ENA5 (located in cell periphery) [high throughput direct assay: PMID 26928762]
- ENA5 (located in plasma membrane) [sequence similarity: PMID 7664728]